Organism: Saccharomyces paradoxus (Yeast) (Saccharomyces douglasii)

Sub-pathway: L-arginine from L-ornithine and carbamoyl phosphate
Step 3 of 3: Argininosuccinate lyase, gene ARG4, UniProt P41906, EC 4.3.2.1
  2-(N(omega)-L-arginino)succinate = fumarate + L-arginine [RHEA:24020]

Pathway: L-arginine biosynthesis (amino-acid biosynthesis) in Saccharomyces paradoxus (Yeast) (Saccharomyces douglasii).
